Type: protein
Organism: Homo sapiens

Targets:
- [this protein] up-regulates the quantity of AMP (small molecule) by chemical modification. PMID 14660560
- [this protein] up-regulates the quantity of Trp-tRNA(Trp) (small molecule) by chemical modification. PMID 14660560
- [this protein] up-regulates the quantity of alpha-aminoacyl-tRNA (small molecule) by chemical modification. PMID 14660560
- [this protein] up-regulates the quantity of diphosphate(3-) (small molecule) by chemical modification. PMID 14660560
- [this protein] down-regulates the quantity of ATP(4-) (small molecule) by chemical modification. PMID 14660560
- [this protein] down-regulates the quantity of tRNA(Trp) (small molecule) by chemical modification. PMID 14660560
- [this protein] down-regulates the quantity of tryptophan (small molecule) by chemical modification. PMID 14660560

Regulator: WARS1
Identifier: P23381
Protein name: Tryptophan--tRNA ligase, cytoplasmic